Protoheme IX farnesyltransferase (gene CYOE, UniProt Q5PFP5, HMDBP13656); also called Heme B farnesyltransferase, Heme O synthase

Organism: Salmonella enterica subsp. enterica serovar Paratyphi A str. ATCC 9150
EC: 2.5.1.141
Specific function: Converts heme B (protoheme IX) to heme O by substitution of the vinyl group on carbon 2 of heme B porphyrin ring with a hydroxyethyl farnesyl side group.
Domains: UbiA (PF01040)

Pathways
Biosynthesis of cofactors (map01240); Biosynthesis of secondary metabolites (map01110); heme O biosynthesis; Oxidative phosphorylation (map00190); Porphyrin and chlorophyll metabolism (map00860)

Associated metabolites
Hydroxyethyl

Gene Ontology
Biological process: heme O biosynthetic process
Cellular component: plasma membrane; integral to membrane
Molecular function: protoheme IX farnesyltransferase activity

References
PMID 15531882